# Seco-androstanes

SwissLipids class SLM:000501258.
Parent class: Androstane derivatives
ChEBI: CHEBI:26616
Lipid structures in the class: 7